Organism: Homo sapiens
Source: UniProt tissue, tissue

Members (2):
1. SMARCA4, ZEB1

Category: De-differentiated epithelial cells